Pathway figure: Diverse lncRNA-medicated signaling pathways targeting different hallmarks of cancer (lncRNAs written in black and red color represent oncogenes and tumor suppressors, respectively)
Paper: Deciphering the nexus between long non-coding RNAs and endoplasmic reticulum stress in hepatocellular carcinoma: biomarker discovery and therapeutic horizons. Himanshi Goyal, et al. Cell Death Discov. 2024;10(NA). PMC11502918, F4
Possible Homo sapiens genes, matched automatically to the figure's text: UCA1, HOTAIR, BANCR, H19, CRNDE, SOX4, HULC, DUXAP10, SNHG12, MCM3AP, IGF2-AS, MEG3, TUG1, GOLGA2P10, GAS5, MALAT1, SAMMSON, MTOR

Caption: A MAPK pathway upregulated by oncogenic lncRNAs further activates angiogenesis, metastasis and causes increased proliferation of cancer cells. B Wnt signaling pathway activated as the result of upregulation of oncogenic lncRNAs increases invasion and migration. C PI3K/AKT/mTOR pathway causes angiogenesis and increased proliferation in tumor cells, (D) Oncogenic and tumor suppressing lncRNAs affect JAK/STAT signaling pathway to induce metastasis, angiogenesis and cell proliferation. E Oncogenic lncRNAs activates the stellate cells via Hedgehog pathway. F UPR pathway activated by different lncRNAs induces stellate cell activation and cell proliferation (G) Oncogenic lncRNAs activates KEAP-NRF2 pathway which causes detoxification as well as cell proliferation. (Created with Biorender. com)
